Organism: Homo sapiens

Regulation collected from pathway and interaction resources:
- AR (Androgen receptor) regulates transcription of [this gene product] [HTRIdb; PMID 20610535]
- FOXP3 (Forkhead box protein P3) regulates transcription of [this gene product] [HTRIdb; PMID 20554955]
- Binding partners, no direction known: GNB1 [BioGRID, Lit-BM-17; PMID 23625927, 26895380, 22065575]

Intercellular roles and location: intracellular, transmembrane, transmembrane predicted

Target: WDR26
Identifier: Q9H7D7
Protein name: WD repeat-containing protein 26